A biochemical reaction

Equation
CDP-diacylglycerol + H2O <=> CMP + Phosphatidate

Compounds
  H2O (C00001, H2O)
  CMP (C00055, C9H14N3O8P)
  CDP-diacylglycerol (C00269, C14H19N3O15P2R2)
  Phosphatidate (C00416, C5H7O8PR2)

Substrate-product pairs
  CMP / CDP-diacylglycerol (RC00002)
  CDP-diacylglycerol / Phosphatidate (RC00002)

Pathways
  Glycerophospholipid metabolism (map00564)
  Biosynthesis of secondary metabolites (map01110)

The reaction described above: CDP-diacylglycerol phosphatidylhydrolase
KEGG reaction R01797

Enzymes
  CDP-diacylglycerol diphosphatase (EC 3.6.1.26)

Orthologs
  CDP-diacylglycerol pyrophosphatase (cdh, K01521): E. coli cdh

Cross-references
  RHEA: 15224
